SLURP1: pathway-derived functional interactions
Reactome functional interaction network. Organism: Homo sapiens.

- SLURP1 is acted on by [expression control] TAL1.